# SLC24 family of sodium/potassium/calcium exchangers
Class: transporter

Members:
1. Sodium/potassium/calcium exchanger 1: SLC24A1 (solute carrier family 24 member 1)
2. Sodium/potassium/calcium exchanger 2: SLC24A2 (solute carrier family 24 member 2)
3. Sodium/potassium/calcium exchanger 3: SLC24A3 (solute carrier family 24 member 3)
4. Sodium/potassium/calcium exchanger 4: SLC24A4 (solute carrier family 24 member 4)
5. Sodium/potassium/calcium exchanger 5: SLC24A5 (solute carrier family 24 member 5)
6. Sodium/potassium/calcium exchanger 6: SLC8B1 (solute carrier family 8 member B1)